MNXR107388: ATP:streptomycin 6-phosphotransferase

Reaction: streptomycin (MNXM1091) + ATP (MNXM3) = H(+) (MNXM1) + streptomycin 6-phosphate (MNXM2286) + ADP (MNXM40333)
Mass and charge balanced.
Compounds:
- streptomycin (MNXM1091; chebi:58007), C21H42N7O12, charge 3, SMILES C[NH2+][C@@H]1[C@H](O[C@H]2[C@H](O[C@H]3[C@H](O)[C@@H](O)[C@H](NC(N)=[NH2+])[C@@H](O)[C@@H]3NC(N)=[NH2+])O[C@@H](C)[C@]2(O)C=O)O[C@@H](CO)[C@H](O)[C@H]1O
- ATP (MNXM3; chebi:30616), C10H12N5O13P3, charge -4, SMILES NC1=NC=NC2=C1N=CN2[C@@H]1O[C@H](COP(=O)([O-])OP(=O)([O-])OP(=O)([O-])[O-])[C@@H](O)[C@H]1O
- H(+) (MNXM1; mnx:PROTON), H, charge 1, SMILES [H+]
- streptomycin 6-phosphate (MNXM2286; chebi:57787), C21H41N7O15P, charge 1, SMILES C[NH2+][C@@H]1[C@H](O[C@H]2[C@H](O[C@H]3[C@H](O)[C@@H](OP(=O)([O-])[O-])[C@H](NC(N)=[NH2+])[C@@H](O)[C@@H]3NC(N)=[NH2+])O[C@@H](C)[C@]2(O)C=O)O[C@@H](CO)[C@H](O)[C@H]1O
- ADP (MNXM40333; chebi:456216), C10H12N5O10P2, charge -3, SMILES NC1=NC=NC2=C1N=CN2[C@@H]1O[C@H](COP(=O)([O-])OP(=O)([O-])[O-])[C@@H](O)[C@H]1O
EC numbers: 2.7.1.72 (streptomycin 6-kinase)

The same reaction in each source database:
- KEGG R02225 (ATP:streptomycin 6-phosphotransferase): ATP + Streptomycin <=> ADP + Streptomycin 6-phosphate
- MetaCyc STREPTOMYCIN-6-KINASE-RXN: streptomycin + ATP => H+ + streptomycin 6-phosphate + ADP
- Rhea 22268: streptomycin + ATP = streptomycin 6-phosphate + ADP + H(+)
- ModelSEED rxn01593 (ATP:streptomycin 6-phosphotransferase; R02225; SM 6-kinase; streptidine kinase; streptidine kinase (phosphorylating); streptomycin 6-O-phosphotransferase; streptomycin 6-kinase; streptomycin 6-kinase (phosphorylating); streptomycin 6-phosphotransferase): ATP + Streptomycin = ADP + H+ + Streptomycin 6-phosphate
